Examples of miRNA re-expression therapy using miR-34, miR-200, and miR-199 family, in glioblastomas, pancreatic, and medulloblastomas cancer cells, all affecting the Notch signaling pathway
The Secret Role of microRNAs in Cancer Stem Cell Development and Potential Therapy: A Notch-Pathway Approach. Marianna Prokopi, et al. Front Oncol. 2014;4:389. PMC4324081, F1

Text mining of the figure suggests these Homo sapiens genes: NOTCH4, NOTCH3, NOTCH2, NOTCH1
